Bordbar2011_TissueSpecific-Myocyte_MetablicNetwork (BioModels MODEL1111070002): Glutamine Metabolism
Organism: Homo sapiens
1 reaction.

1. L-glutamate 5-semialdehyde dehydratase (spontaneous) mitochondrial (G5SADsm)
   L-Glutamate 5-semialdehyde <-> 1-Pyrroline-5-carboxylate + H+ + H2O  (mitochondrion)